Reaction: 3'-L-Isoleucyl-floxuridine (MNXM166055) + H2O (WATER) = floxuridine (MNXM6122) + L-isoleucine (MNXM728337)
Not balanced or not checked.
Compounds:
- 3'-L-Isoleucyl-floxuridine (MNXM166055; sabiorkM:27706)
- H2O (WATER; mnx:WATER), H2O, charge 0, SMILES [H]O[H]
- floxuridine (MNXM6122; chebi:60761), C9H11FN2O5, charge 0, SMILES O=C1NC(=O)N([C@H]2C[C@H](O)[C@@H](CO)O2)C=C1F
- L-isoleucine (MNXM728337; chebi:58045), C6H13NO2, charge 0, SMILES CC[C@H](C)[C@H]([NH3+])C(=O)[O-]

The same reaction in each source database:
- SABIO-RK: H2O + 3'-L-Isoleucyl-floxuridine = L-Isoleucine + 5-Fluorodeoxyuridine

Names: carboxylesterase
EC numbers: 3.1.1.1 (carboxylesterase)
Source identifiers: SABIO-RK 12416
MetaNetX MNXR131306
